Pathway figure: Bilirubin Oxidation End Products (BOXes) Induce Neuronal Oxidative Stress Involving the Nrf2 Pathway
Paper: Bilirubin Oxidation End Products (BOXes) Induce Neuronal Oxidative Stress Involving the Nrf2 Pathway. Yinzhong Lu, et al. Oxid Med Cell Longev. 2021;2021:8869908. PMC8349295, F7
Candidate Homo sapiens genes, from OCR of the figure and alias matching: KEAP1, GSTA3, HMOX1
Candidate Mus musculus genes, from OCR of the figure and alias matching: Keap1, 106821731, Gsta3, Hmox1, Gsta

Caption: Proposed model of BOX A or BOX B inducing oxidative stress and activation of antioxidant response in neurons. BOX A or BOX B induced oxidative stress and enhanced the nuclear accumulation of Nrf2 to activate the transcription of target genes harboring antioxidant response element (ARE).
